ARID1A: innate immunity interactions
Curated in InnateDB. Organism: Homo sapiens.

- ARID1A interacts with ELAVL1 (physical association; ARID1A rna). anti bait coimmunoprecipitation, epithelial cell, cervical cancer cell line, PMID 19322201
- CDH1 interacts with ARID1A (physical association; CDH1 dna). chromatin immunoprecipitation assay, epithelial cell, lymph node, PMID 24293408